A drug

[Properties]
* Formula: C23H27ClO7
* Exact mass: 450.1445
* Mol weight: 450.91

[Efficacy]
* Antidiabetic, SGLT-2 inhibitor

[Diseases]
* Type 2 diabetes mellitus

[Targets]
* SLC5A2 (SGLT2)

[Metabolism]
* Enzyme: UGT2B7, UGT1A3, UGT1A8, UGT1A9
* Transporter: ABCB1, ABCG2

[Class]
* Antidiabetic agent
* DG02044  Hypoglycemic agent
* DG01794  SGLT2 inhibitor
* Metabolizing enzyme substrate
* DG02924  UGT substrate
* DG03184  UGT1A3 substrate
* DG03186  UGT1A8 substrate
* DG03188  UGT1A9 substrate
* DG03190  UGT2B7 substrate
* Transporter substrate
* DG01665  ABCB1 substrate
* DG01913  ABCG2 substrate

This drug is Empagliflozin (JAN/USAN/INN).
KEGG drug D10459
Also called: Jardiance (TN)

[Classification]
* Anatomical Therapeutic Chemical (ATC) classification > A ALIMENTARY TRACT AND METABOLISM > A10 DRUGS USED IN DIABETES > A10B BLOOD GLUCOSE LOWERING DRUGS, EXCL. INSULINS > A10BK Sodium-glucose co-transporter 2 (SGLT2) inhibitors > A10BK03 Empagliflozin
* USP drug classification > Blood Glucose Regulators > Antidiabetic Agents > Sodium-Glucose Co-Transporter 2 (SGLT2) Inhbitor > Empagliflozin
* USP drug classification > Cardiovascular Agents > Sodium-Glucose Co-transporter 2 (SGLT2) Inhibitors > Empagliflozin
* Therapeutic category of drugs in Japan > 2  Agents affecting individual organs > 21  Cardiovascular agents > 219  Miscellaneous > 2190  Miscellaneous
* Therapeutic category of drugs in Japan > 3  Agents affecting metabolism > 39  Other agents affecting metabolism > 396  Antidiabetic agents > 3969  Others
* Therapeutic category of drugs in Japan > 3  Agents affecting metabolism > 39  Other agents affecting metabolism > 399  Miscellaneous > 3999  Others
* Drug groups > Antidiabetic agent > DG02044  Hypoglycemic agent > DG01794  SGLT2 inhibitor
* Drug groups > Metabolizing enzyme substrate > DG02924  UGT substrate > DG03184  UGT1A3 substrate
* Drug groups > Metabolizing enzyme substrate > DG02924  UGT substrate > DG03186  UGT1A8 substrate
* Drug groups > Metabolizing enzyme substrate > DG02924  UGT substrate > DG03188  UGT1A9 substrate
* Drug groups > Metabolizing enzyme substrate > DG02924  UGT substrate > DG03190  UGT2B7 substrate
* Drug groups > Transporter substrate > DG01665  ABCB1 substrate
* Drug groups > Transporter substrate > DG01913  ABCG2 substrate
* Drug classes > Antidiabetic agent > DG01794  SGLT2 inhibitor
* Drug classes > Antidiabetic agent > DG02044  Hypoglycemic agent
* Target-based classification of drugs > Transporters > Solute carrier family > SLC5 > SLC5A2 (SGLT2)
* New drug approvals in the USA [br08319.html] > New molecular entities and new therapeutic biological products
* New drug approvals in Europe [br08329.html] > European public assessment reports (EPAR) authorised medicine
* New drug approvals in Japan [br08318.html] > Drugs with new active ingredients
* New drug approvals in the USA, Europe and Japan [br08328.html] > Approval dates by FDA, EMA and PMDA
* Drug metabolizing enzymes and transporters [br08309.html] > Drug metabolizing enzymes
* Drug metabolizing enzymes and transporters [br08309.html] > Drug transporters

[Comment]
* Phlorizin derivative
* Treatment of type 2 diabetes
* Same as: C22194
* Therapeutic category: 2190 3969 3999
* ATC code: A10BK03
* Product: D10459<JP/US>
* Product (mixture): D10588<JP/US> D10752<US> D11856<US>

[Cross-references]
* CAS: 864070-44-0
* PubChem: 172232552
* PDB-CCD: 7R3[PDBj]
